SH3KBP1
Organism: Homo sapiens

Complexes listed under this subunit:
- CBLB, SH3KBP1 x2 [PDB; PDB:2bz8]
- CIN85-BLNK complex: BLNK, SH3KBP1 [CORUM, Compleat; PMID 11071869]
- DDN-MAGI2-SH3KBP1 complex: DDN, MAGI2, SH3KBP1 [CORUM; PMID 16751601]
- CIN85-SH3GL2 complex: SH3KBP1, SH3GL2 [CORUM, Compleat; PMID 11894095]
- CIN85-SH3GL3 complex: SH3KBP1, SH3GL3 [CORUM, Compleat; PMID 11894096]
- CIN85 homotetramer complex: SH3KBP1 x3 [CORUM, PDB; PMID 11071869; PDB:2n64]
- Sh3kbp1-Cblb-Pdgfrb complex: PDGFRB, CBLB, SH3KBP1 [Compleat; PMID 12177062]